Variant: MANBA mutation
KEGG variant 4126v1, Homo sapiens
Type: Loss of function
Gene: MANBA  beta-mannosidase precursor

Variations
* mutations; OmimVar: 609489

Networks
* Lysosome (nt06551)

Diseases
* beta-Mannosidosis (H00140)

References
* Alkhayat AH et al. Human beta-mannosidase cDNA characterization and first identification of a mutation associated with human beta-mannosidosis. Hum Mol Genet 7:75-83 (1998) PMID:9384606
